MNXR105233: Lipid, flip-flop intracellular transport

Reaction: 5beta-cholestane-3alpha,7alpha-diol [side 1] = 5beta-cholestane-3alpha,7alpha-diol [side 2]
Mass and charge balanced. Transport between compartments.

The same reaction in each source database:
- BiGG XOL7AH2tm (Lipid, flip-flop intracellular transport): 3alpha,7alpha-Dihydroxy-5beta-cholestane [mitochondrion] = 3alpha,7alpha-Dihydroxy-5beta-cholestane [cytosol]
- BiGG XOL7AH2tr (Lipid, flip-flop intracellular transport): 3alpha,7alpha-Dihydroxy-5beta-cholestane [endoplasmic reticulum] = 3alpha,7alpha-Dihydroxy-5beta-cholestane [cytosol]
- VMH XOL7AH2tm: 5beta-cholestane-3alpha,7alpha-diol [cytosol] => 5beta-cholestane-3alpha,7alpha-diol [mitochondrion]
- VMH XOL7AH2tr: 5beta-cholestane-3alpha,7alpha-diol [cytosol] => 5beta-cholestane-3alpha,7alpha-diol [endoplasmic reticulum]
